Regulon: NnrR regulon
Organism: Rhodobacter sphaeroides 2.4.1
Source: RegPrecise 3
Regulator type: Transcription factor
Regulation mode: activator
Size: 10 genes in 4 operons
Method: comparative genomics reconstruction; positions are relative to the first gene's start codon
Biological process: Denitrification
Effector: Nitric oxide
Regulator family: CRP
Regulator locus tag: RSP_0327
Regulog: NnrR - Rhodobacterales

Regulated operons:
Operon DUF1858
  Site: AGTTGCGGGATCGCAACG at -89 (score 4.3)
  DUF1858 (RSP_0325): hypothetical protein
Operon norC-norB-norQ-norD-nnrT-RSP_0319-nnrU
  Site: CGTTGCGATCCCGCAACT at -78 (score 4.3)
  norC (RSP_0324): Nitric-oxide reductase subunit C (EC 1.7.99.7)
  norB (RSP_0323): Nitric-oxide reductase subunit B (EC 1.7.99.7)
  norQ (RSP_0322): Nitric oxide reductase activation protein NorQ
  norD (RSP_0321): Nitric oxide reductase activation protein NorD
  nnrT (RSP_0320): hypothetical protein
  RSP_0319: NnrT family protein, required for expression of nitric oxide and nitrite reductases (Nir and Nor)
  nnrU (RSP_0318): NnrU family protein, required for expression of nitric oxide and nitrite reductases (Nir and Nor)
Operon nnrS
  Site: ATTTGCGGCAGCACAATG at -197 (score 4.6)
  nnrS (RSP_0328): NnrS protein involved in response to NO
Operon nnrR
  Site: CATTGTGCTGCCGCAAAT at -32 (score 4.6)
  nnrR (RSP_0327): Nitric oxide responding transcriptional regulator NnrR, Crp family
